Pathway figure: General overview of metabolic pathways in healthy ECs
Paper: PMC5866357
Candidate Homo sapiens genes, from OCR of the figure and alias matching: SORD, G6PD, F2, GAPDH, FASN, FAS, CPT1A, IDH2, GLS, ASL, PFKFB3
